Pathway figure: Joint together: The etiology and pathogenesis of ankylosing spondylitis
Paper: Joint together: The etiology and pathogenesis of ankylosing spondylitis. Yuehan Xiong, et al. Front Immunol. 2022;13:996103. PMC9619093, F2
Text mining of the figure suggests these Homo sapiens genes: RORC, RUNX1, STAT3, IL24, SOCS3, SOCS1, TLR4

Caption: Potential effector axis of Th17 cells independent of IL-23 stimulation. From top to bottom: Prostaglandin E2 plays a critical role in ankylosing spondylitis by activating Th17 cells in an RORC-dependent pathway. Despite its multifaceted proinflammatory effects, IL-17 may overrepresent Th17 function. The paradoxical inflammation induced by the RORC blockade elicits the discovery of the intrinsic negative feedback of IL-17, where the IL-24 autocrine induced by IL-17 regulates cytokine production by SOCS1/3. In contrast, GM-CSF, a secret weapon of Th17, is not under the regulation of RORC. GM-CSF secretion by T cells or nonimmune cells may represent a protocol of the early stage in response to a broad range of tissue damage and DAMPs via TLR and TNFR signaling, as well as a particular pathogenic pathway in autoimmune disease.
